Organism: Plasmodium falciparum 3D7
Source: Malaria Parasite Metabolic Pathways (MPMP)

Proteins in the map:
- Atg10: PF3D7_0905700 (autophagy-related protein 3, putative)
- Atg12: PF3D7_1470000 (autophagy-related protein 12, putative)
- Atg16: PF3D7_0822800 (U5 small nuclear ribonucleoprotein 40 kda protein, putative)
- Atg3: PF3D7_0905700 (autophagy-related protein 3, putative)
- Atg4: PF3D7_1417300 (autophagy-related protein 4, putative cysteine protease ATG4, putative)
- Atg5: PF3D7_1430400 (conserved Plasmodium protein, unknown function)
- Atg7: PF3D7_1126100 (autophagy-related protein 7, putative)
- Atg8: PF3D7_1019900 (autophagy-related protein 8)

The pathway described above is: The Atg8 and Atg12 ubiquitin-like conjugation systems

Category: Biochemistry > Post-translational - Ubiquitin-dependent processes
